Possible Homo sapiens genes, matched automatically to the figure's text: ZAP70, CD4, LCK

Caption: PD‐1 signaling cascade in T cells. The PD‐1 pathway is an important regulator of T cell activation, acting as a “brake” to modulate the T cell response. PD‐1 activation inhibits signaling through both the nuclear factor kappa‐light‐chain‐enhancer of activated B cells (NF‐κB) and extracellular signal‐regulated kinase (ERK) pathways. This in turn leads to reduced cell proliferation and metabolism
Paper: Natural killer cells in liver transplantation: Can we harness the power of the immune checkpoint to promote tolerance?. Jennifer Halma, et al. Clin Transl Sci. 2022 May;15(5):1091-1103. PMC9099129, F3
Pathway figure: Natural killer cells in liver transplantation: Can we harness the power of the immune checkpoint to promote tolerance?
